Operon: wza-wzb-wzc-wcaAB
Species: Escherichia coli K-12 MG1655
Database: RegulonDB 14.5
Location: 2132067-2137243, reverse strand
Promoter sequences: the transcription start is the capital letter

Genes in order:
1. wza (b2062): outer membrane polysaccharide export protein Wza
2. wzb (b2061): protein-tyrosine phosphatase
3. wzc (b2060): protein-tyrosine kinase Wzc
4. wcaA (b2059): UDP-glucuronate:2-O-Ac-β-D-Gal-(1->3)-α-L-Fuc-(1->4)-2/3-O-Ac-α-L-Fuc-(1->3)-β-D-Glc-PP-Und β-(1,3)-glucuronosyltranferase
5. wcaB (b2058): colanic acid biosynthesis acetyltransferase WcaB

Transcription units:
- wza, wzb, wzc, from promoter wzap2 (sigma24), start 50 from wza, sequence taaataaacaatgatgaaatccaaaatgaaattgatgccattattggtgtcagtaaccttGataagcggttgcacagtact. Weak evidence, PMID 16336047, 23421615.
- wza, wzb, wzc, wcaA, wcaB, from promoter wzap1 (sigma70), start -340 from wza, sequence atagccaattaccgaattgttatcttgcctgctattccgttagctgtaacacttcctcctGcattattggaaagccaatat; activated by RcsAB. Unrated evidence, PMID 8763957, 9882673.
